# The Rotavirus Non-structural Glycoprotein 4 Viroporin (NSP4) Family (TC 1.A.94)

Transporter Classification Database family. Class 1: Channels/Pores; subclass 1.A: α-Type Channels. 4 transport systems.

1.A.94.1.1  Non-structural glycoprotein 4, NSP4 or enterotoxin, of 175 aas and 2 TMSs (Hyser et al. 2012). A pentatmeric structure of a 53 aas NSP4 fragment has been solved (3MIW). NSP4 viroporin is involved in activation. It increases the endoplasmic reticulum (ER) permeability, resulting in decreased ER calcium stores and activation of plasma membrane (PM) calcium influx channels, ultimately causing the elevation in cytoplasmic calcium (Hyser et al. 2013). It activates ER calcium store-operated calcium entry (Hyser et al. 2013). NSP4 VPD is a Ca2+/Ba2+-conducting cation-selective viroporin that transports monovalent and divalent cations equally well (Pham et al. 2017). It may be involved in particle production (Scott and Griffin 2015).
  Example: NSP4 of Rotavirus A
  Substrates: monoatomic dication, calcium(2+), monoatomic monocation
  Protein: P04512 - Non-structural glycoprotein 4 - Rotavirus A (strain RVA/SA11-Both/G3P5B[2]) (RV-A) (Simian Agent 11 (strain Both)) - 2 TMS - Host rough endoplasmic reticulum membrane / Single-pass type III membrane protein
  Structures: 1G1I, 1G1J, 2O1K

1.A.94.1.2  NSP4 of 169 aas and 2 TMSs
  Example: NSP4 of Avian rotavirus A
  Substrates: molecule
  Protein: A8C4Z7 - Nonstructural protein 4 - Avian rotavirus A - 2 TMS

1.A.94.1.3  NSP4 of 169 aas and 2 TMSs
  Example: NSP4 of chicken rotavirus
  Substrates: molecule
  Protein: F1JZT9 - Nonstructural protein 4 - Avian rotavirus chicken/USP400-9A/Brazil/2010 - 2 TMS

1.A.94.1.4  Rotavirus NSP4 of 170 aas and 2 TMSs.
  Example: NSP4 of Rotavirus A
  Protein: UKG23804 - UKG23804.1 NSP4 - Rotavirus A - 2 TMS